A KEGG ortholog group

## Reactions catalysed
  O-Phosphoseryl-tRNA(Sec) + Selenophosphoric acid + H2O <=> L-Selenocysteinyl-tRNA(Sec) + 2 Orthophosphate (R08224)

## Pathways
  Selenocompound metabolism (map00450)
  Aminoacyl-tRNA biosynthesis (map00970)
  Metabolic pathways (map01100)

## Diseases
  Pontocerebellar hypoplasia (H00897)

## Functional classification
  Enzymes > 2. Transferases > 2.9  Transferring selenium-containing groups > 2.9.1  Selenotransferases > 2.9.1.2  this ortholog

This ortholog is O-phospho-L-seryl-tRNASec:L-selenocysteinyl-tRNA synthase.
KEGG ortholog K03341
Symbol: SEPSECS
EC: 2.9.1.2

## Genes in model organisms
  Homo sapiens (human): SEPSECS
  Mus musculus (house mouse): Sepsecs
  Drosophila melanogaster (fruit fly): SecS
  Caenorhabditis elegans (nematode): secs-1
  Rattus norvegicus (rat): Sepsecs
  Danio rerio (zebrafish): sepsecs

## Cross-references
  COG: COG0076

## References
  Sheppard K et al. From one amino acid to another: tRNA-dependent amino acid biosynthesis. Nucleic Acids Res 36:1813-25 (2008) doi:10.1093/nar/gkn015
  Yuan J et al. RNA-dependent conversion of phosphoserine forms selenocysteine in eukaryotes and  archaea. Proc Natl Acad Sci U S A 103:18923-7 (2006) doi:10.1073/pnas.0609703104
